A compound

[Properties]
  Formula: C29H36O11
  Exact mass: 560.2258
  Mol weight: 560.59

[Classification]
  Phytochemical compounds > Terpenoids > Steroids > Cardanolide
  Glycosides > O-glycosides > Cardiac glycosides

The compound described above: Labriformidin
KEGG compound C08870

[Cross-references]
  CAS: 66419-08-7
  PubChem: 11063
  ChEBI: 6345
  KNApSAcK: C00003626
  J-GLOBAL: J86.114F
